Curated chemical-gene interactions, Comparative Toxicogenomics Database
Organism: Carassius auratus

The compound results in increased expression of mRNA:
- AVP, NEU1 (PMID 20864192)

Interactions in context:
- Fluoxetine promotes the reaction [the compound results in increased expression of AVP mRNA] (PMID 20864192)
- the compound inhibits the reaction [Fluoxetine results in increased expression of FSHR mRNA] (PMID 20864192)
- the compound promotes the reaction [Fluoxetine results in increased expression of LHR mRNA] (PMID 20864192)
- Fluoxetine inhibits the reaction [the compound results in increased expression of NEU1 mRNA] (PMID 20864192)

Compound: Dinoprostone (MeSH D015232)
